The bph pathway responsible for the degradation of biphenyl
A Glutathione S-Transferase Catalyzes the Dehalogenation of Inhibitory Metabolites of Polychlorinated Biphenyls. Pascal D. Fortin, et al. J Bacteriol. 2006 Jun;188(12):4424-4430. PMC1482956, F1

The bph pathway responsible for the degradation of biphenyl. (A) Organization of the bph operon in B. xenovorans LB400. Open reading frames and genes of unknown function are represented by white arrows. (B) bph metabolic pathway. (Adapted from reference .)

Possible Homo sapiens genes, matched automatically to the figure's text: BPHL
